Organism: Homo sapiens
Category: Drug Action

Proteins:
Sodium channel protein type 10 subunit alpha (SCN10A, Q9Y5Y9); Sodium channel subunit beta-1 (SCN1B, Q07699); Sodium-dependent noradrenaline transporter (SLC6A2, P23975); Sodium-dependent dopamine transporter (SLC6A3, Q01959)

Compounds and other labels in the diagram:
Cocaine

Pathway: Cocaine Action Pathway New (PW124084)